VCP (Homo sapiens): relations recorded in Comparative Toxicogenomics Database
This database curates links between chemicals and genes. Its gene-to-gene pairs are inferred by rule, often only because both genes are linked to the same chemical, so the cited papers may not show a direct effect.

VCP controls expression of SQSTM1; TARDBP.
VCP has its expression controlled by CREBBP; NAT10 [PMID 35877022].
VCP has its state changed by FLOT1 [PMID 22669515, 25895662]; FLOT2 [PMID 22669515, 25895662]; OGA.
VCP is affected by 1-chloro-2,4-dinitrobenzene; 17beta-estradiol [PMID 23373633]; 17beta-hydroxy-17-methylestra-4,9,11-trien-3-one [PMID 17152098, 17220478]; 4,4'-sulfonyldiphenol [PMID 34186270]; Arsenic [PMID 35994080]; Arsenic Trioxide [PMID 18822310]; Bisphenol B [PMID 34186270]; FR900359 [PMID 37730182]; L-BMAA [PMID 29098664]; L-serine [PMID 29098664]; N-benzyloxycarbonyl-L-leucyl-L-leucyl-L-leucinal [PMID 15362974]; Resveratrol [PMID 23557933]; aflatoxin B1 [PMID 30157460]; aristolochic acid A [PMID 33212167]; atrazine [PMID 22378314]; benzo[a]pyrene [PMID 24464499]; bisphenol A [PMID 28279065, 30352284, 32145629, 33670352, 34186270, 35999755]; bisphenol F [PMID 34186270]; bortezomib [PMID 20977926]; cadmium atom [PMID 33040242]; cadmium dichloride [PMID 18261755, 24419708]; caffeine [PMID 31195006, 35688186]; chenodeoxycholic acid [PMID 32152650]; chloropicrin [PMID 26352163]; chloroquine [PMID 25884947].
VCP is affected by copper(II) sulfate [PMID 19549813]; crocidolite asbestos [PMID 29553831]; cyclosporin A [PMID 27989131, 32152650]; deoxycholic acid [PMID 32152650]; enzyme inhibitor [PMID 23301498]; glycochenodeoxycholic acid [PMID 32152650]; glycocholic acid [PMID 32152650]; glycodeoxycholic acid [PMID 32152650]; ivermectin [PMID 32959892]; lactacystin [PMID 15362974]; lead(II) chloride [PMID 24419708]; leflunomide [PMID 28988120]; lycopene [PMID 16886892]; okadaic acid [PMID 28939011]; phenethyl isothiocyanate; piroxicam [PMID 21858171]; quartz [PMID 27917503]; quercetin [PMID 35688186]; ribonucleotide; rotenone [PMID 29955902]; silicon dioxide [PMID 25351596, 25895662, 27917503]; sirolimus [PMID 25884947]; sodium arsenite [PMID 15362974, 20886546, 21925251, 29361514, 31874112]; sulforaphane; sunitinib [PMID 31533062].
VCP is affected by taurine [PMID 16579726]; temozolomide [PMID 31758290]; testosterone enanthate [PMID 17440010]; thimerosal [PMID 27188386]; valproic acid [PMID 25979313, 29154799]; vorinostat [PMID 20543569].
VCP is in a complex with AMFR [PMID 14681455, 16275660, 17872946, 19818707, 28819009, 35386193 and 1 more]; FAF1 [PMID 11740563, 12847084, 14681455, 17202270, 21645854, 21739474 and 5 more]; FAF2 [PMID 14681455, 22232657, 28819009, 35408984, 36825201]; NDRG1; NPLOC4 [PMID 10811609, 11740563, 12847084, 14681455, 17202270, 18775313 and 10 more]; PSMD4; UBXN1 [PMID 14681455, 18775313, 33712450, 36825201]; UFD1 [PMID 10811609, 11740563, 12847084, 14681455, 15215856, 17202270 and 11 more].